Candidate Homo sapiens genes, from OCR of the figure and alias matching: WIF1, BMP2, IGF1, PTH, TNF, IL11, IL6, TGFB1, WNT3A, TNFRSF11B, CSF1, RUNX2, LRP1, DVL1, BMPR2, SMAD6, SRC, SMAD9, SMAD1, SMAD5, SMURF1, SMAD4, CSNK1A1, APC, APC2, AXIN1, GSK3B, BCL2, SP7, ALPL, SPP1, COL1A1, BGLAP, DKK2, DLX5

Caption: Role of Osteoblasts in Rheumatoid Arthritis Pathway. There were 234 genes in this pathway with 12 downregulated (or hypermethylated) and 12 upregulated (or hypomethylated) genes. Other genes are predicted to change as described in the Prediction Legend in Figure 6. Other predicted upregulated and downregulated genes affecting osteoclasts and chondrocytes in this pathway can be found in Figures S4 and S5
Paper: Epigenetic Modifications of White Blood Cell DNA Caused by Transient Fetal Infection with Bovine Viral Diarrhea Virus. Hana Van Campen, et al. Viruses. 2024 May;16(5). PMC11125956, F11
Pathway figure: Osteoblasts in Rheumatoid Arthritis Pathway
